MNXR159812: reaction in the MetaNetX namespace

Reaction: (3R)-3-hydroxydodecanoyl-[acp] + NAD(+) = 3-oxo-dodecanoyl-[acp] + NADH
Not balanced or not checked.

The same reaction in each source database:
- BiGG O3D2: Nicotinamide adenine dinucleotide + (3R)-3-hydroxydodecanoyl-[acp] = H+ + Nicotinamide adenine dinucleotide - reduced + 3-oxo-dodecanoyl-[acp]
